Curated chemical-gene interactions, Comparative Toxicogenomics Database
Organism: Mus musculus

The compound results in increased expression of mRNA:
- Acox2, Apobr, Arxes2, Bcl2l14, Cbx1, Ccl25, Coq3, Dsp, Epha5, Gimap6, Hprt1, Il9, Lamc2, Lrrn1, Map1lc3a, Mars2, Mphosph6, Pias2, Pilra, Pla2g4a, Ppp4c, Prcp, Prdx4, Rptn, Sdcbp2, Srek1ip1, Tceal9, Tex9, Tfcp2l1, Tlcd1, Tmem45a, Trpc4ap, Tspan13, Xrcc4, Zdhhc15, Zfp260, Zfp60 (PMID 25270620)
- Ca13, Dmp1, Fosl1, Il1rl1, Jun, Junb, Nup54, Orm1, Orm2, Pik3r5, Prl2c3, Scarb1, Slc2a1, Stmn1, Tfrc, Vegfa, Zeb2 (PMID 19000923)
- Gja1, Gjb2 (PMID 8597533)
- Ptgs2 (PMID 8989914)

The compound results in decreased expression of mRNA:
- Bckdha, Ces1d, Cfap251, Cpne9, Cyp2c29, Cyp2e1, Cyp2j6, Dhtkd1, Focad, H2bc4, Haao, Kyat3, Map3k10, Mob3c, Nop2, Pax4, Pfpl, Ptger1, Rgs9, Rho, Rnf135, Ssc5d, Stx19, Suclg2, Tmed10, Ube4b, Zdhhc8 (PMID 25270620)
- Gjb5 (PMID 8597533)
- Nr3c1 (PMID 21533367)

The compound results in increased phosphorylation of protein:
- Mapk1, Mapk3, Rela (PMID 27050422)
- Aldh1l1 (PMID 18000846)

The compound results in increased expression of protein:
- Bax (PMID 27050422)
- Ptgs2 (PMID 9013627)
- Tnf (PMID 10757128)

The compound results in decreased phosphorylation of protein:
- Akt1 (PMID 27050422)
- Fgfr4 (PMID 8576110)

The compound affects the phosphorylation of protein:
- Gsk3b (PMID 27050422)
- Mapt (PMID 21934130)

The compound results in increased activity of protein:
- Mapk1, Mapk3 (PMID 19716839)

The compound results in increased cleavage of protein:
- Casp3 (PMID 27050422)

The compound results in decreased expression of protein:
- Nr3c1 (PMID 21533367)

Interactions in context:
- [Methylnitronitrosoguanidine co-treated with the compound] results in increased expression of ABL1 mRNA (PMID 19840844)
- [Methylnitronitrosoguanidine co-treated with the compound] results in increased expression of AGT mRNA (PMID 19840844)
- 2-(4-morpholinyl)-8-phenyl-4H-1-benzopyran-4-one inhibits the reaction [Quercetin inhibits the reaction [the compound results in decreased phosphorylation of AKT1 protein]] (PMID 27050422)
- Quercetin inhibits the reaction [the compound results in decreased phosphorylation of AKT1 protein] (PMID 27050422)
- [Methylnitronitrosoguanidine co-treated with the compound] results in decreased expression of ALDH1A1 mRNA (PMID 19840844)
- [Methylnitronitrosoguanidine co-treated with the compound] results in increased expression of ANXA5 mRNA (PMID 19840844)
- [Methylnitronitrosoguanidine co-treated with the compound] results in decreased expression of APP mRNA (PMID 19840844)
- Quercetin inhibits the reaction [the compound results in increased expression of BAX protein] (PMID 27050422)
- BBC3 protein affects the susceptibility to the compound (PMID 20477944)
- [Methylnitronitrosoguanidine co-treated with the compound] results in increased expression of BCAT2 mRNA (PMID 19840844)
- [Methylnitronitrosoguanidine co-treated with the compound] results in decreased expression of BGN mRNA (PMID 19840844)
- [Methylnitronitrosoguanidine co-treated with the compound] results in increased expression of BLVRB mRNA (PMID 19840844)
- [Methylnitronitrosoguanidine co-treated with the compound] results in increased expression of CALM1 mRNA (PMID 19840844)
- Quercetin inhibits the reaction [the compound results in increased cleavage of CASP3 protein] (PMID 27050422)
- [lipopolysaccharide, Escherichia coli O111 B4 co-treated with the compound co-treated with Fingolimod Hydrochloride] results in increased expression of and results in increased secretion of CCL2 protein (PMID 33069748)
- [lipopolysaccharide, Escherichia coli O111 B4 co-treated with the compound] results in increased expression of and results in increased secretion of CCL2 protein (PMID 33069748)
- [Methylnitronitrosoguanidine co-treated with the compound] results in increased expression of CD9 mRNA (PMID 19840844)
- [Methylnitronitrosoguanidine co-treated with the compound] results in increased expression of CLTA mRNA (PMID 19840844)
- [Methylnitronitrosoguanidine co-treated with the compound] results in decreased expression of COL1A2 mRNA (PMID 19840844)
- [Methylnitronitrosoguanidine co-treated with the compound] results in decreased expression of COL6A1 mRNA (PMID 19840844)
- [Methylnitronitrosoguanidine co-treated with the compound] results in decreased expression of COL8A1 mRNA (PMID 19840844)
- [Methylnitronitrosoguanidine co-treated with the compound] results in decreased expression of CTSB mRNA (PMID 19840844)
- [Methylnitronitrosoguanidine co-treated with the compound] results in increased expression of CTSL mRNA (PMID 19840844)
- [Methylnitronitrosoguanidine co-treated with the compound] results in increased expression of CXCL12 mRNA (PMID 19840844)
- the compound inhibits the reaction [Phenobarbital results in increased expression of CYP2B10 mRNA] (PMID 27832320)
- the compound inhibits the reaction [Pregnenolone Carbonitrile results in increased expression of CYP3A11 mRNA] (PMID 15710363)
- [Methylnitronitrosoguanidine co-treated with the compound] results in decreased expression of DLG1 mRNA (PMID 19840844)
- [lipopolysaccharide, Escherichia coli O111 B4 co-treated with the compound co-treated with Fingolimod Hydrochloride] results in increased expression of FAS mRNA (PMID 33069748)
- [Methylnitronitrosoguanidine co-treated with the compound] results in increased expression of FAU mRNA (PMID 19840844)
- [Methylnitronitrosoguanidine co-treated with the compound] results in decreased expression of FSTL1 mRNA (PMID 19840844)
- [Methylnitronitrosoguanidine co-treated with the compound] results in decreased expression of GJA1 mRNA (PMID 19840844)
- [Methylnitronitrosoguanidine co-treated with the compound] results in decreased expression of GPC4 mRNA (PMID 19840844)
- 2-(4-morpholinyl)-8-phenyl-4H-1-benzopyran-4-one inhibits the reaction [Quercetin inhibits the reaction [the compound affects the phosphorylation of GSK3B protein]] (PMID 27050422)
- Lithium Chloride inhibits the reaction [the compound affects the phosphorylation of GSK3B protein] (PMID 27050422)
- Quercetin inhibits the reaction [the compound affects the phosphorylation of GSK3B protein] (PMID 27050422)
- [Methylnitronitrosoguanidine co-treated with the compound] results in decreased expression of GSTM2 mRNA (PMID 19840844)
- [Methylnitronitrosoguanidine co-treated with the compound] results in increased expression of GSTO1 mRNA (PMID 19840844)
- [Methylnitronitrosoguanidine co-treated with the compound] results in increased expression of GSTP1 mRNA (PMID 19840844)
- [Methylnitronitrosoguanidine co-treated with the compound] results in increased expression of HPRT1 mRNA (PMID 19840844)
- [Methylnitronitrosoguanidine co-treated with the compound] results in decreased expression of IER3 mRNA (PMID 19840844)
- IGF1 protein results in increased susceptibility to [9,10-Dimethyl-1,2-benzanthracene co-treated with the compound] (PMID 10365914)
- the compound inhibits the reaction [[Lipopolysaccharides co-treated with Adenosine Triphosphate] results in increased expression of IL1B protein] (PMID 23430110)
- the compound inhibits the reaction [[Lipopolysaccharides co-treated with Nigericin] results in increased expression of IL1B protein] (PMID 23430110)
- [lipopolysaccharide, Escherichia coli O111 B4 co-treated with the compound co-treated with Fingolimod Hydrochloride] results in decreased expression of and results in decreased secretion of IL4 protein (PMID 33069748)
- [lipopolysaccharide, Escherichia coli O111 B4 co-treated with the compound] results in decreased expression of and results in decreased secretion of IL4 protein (PMID 33069748)
- [lipopolysaccharide, Escherichia coli O111 B4 co-treated with the compound co-treated with Fingolimod Hydrochloride] results in increased expression of and results in increased secretion of IL6 protein (PMID 33069748)
- [lipopolysaccharide, Escherichia coli O111 B4 co-treated with the compound] results in increased expression of and results in increased secretion of IL6 protein (PMID 33069748)
- [Methylnitronitrosoguanidine co-treated with the compound] results in decreased expression of IRAK1 mRNA (PMID 19840844)
- [Methylnitronitrosoguanidine co-treated with the compound] results in decreased expression of LOX mRNA (PMID 19840844)
- [Methylnitronitrosoguanidine co-treated with the compound] results in decreased expression of LPL mRNA (PMID 19840844)
- [Methylnitronitrosoguanidine co-treated with the compound] results in increased expression of MAP3K12 mRNA (PMID 19840844)
- [lipopolysaccharide, Escherichia coli O111 B4 co-treated with the compound co-treated with Fingolimod Hydrochloride] results in increased expression of MAP3K5 mRNA (PMID 33069748)
- Quercetin inhibits the reaction [the compound results in increased phosphorylation of MAPK1 protein] (PMID 27050422)
- Quercetin inhibits the reaction [the compound results in increased phosphorylation of MAPK3 protein] (PMID 27050422)
- the compound results in increased phosphorylation of and results in increased activity of MAPK7 protein (PMID 19716839)
- U 0126 inhibits the reaction [the compound results in increased phosphorylation of and results in increased activity of MAPK7 protein] (PMID 19716839)
- 2-(4-morpholinyl)-8-phenyl-4H-1-benzopyran-4-one inhibits the reaction [Lithium Chloride inhibits the reaction [the compound affects the phosphorylation of MAPT protein]] (PMID 27050422)
- Lithium Chloride inhibits the reaction [the compound affects the phosphorylation of MAPT protein] (PMID 27050422)
- the compound inhibits the reaction [Ionomycin results in decreased phosphorylation of MAPT protein] (PMID 9200503)
- Quercetin inhibits the reaction [the compound affects the phosphorylation of MAPT protein] (PMID 27050422)
- [Methylnitronitrosoguanidine co-treated with the compound] results in decreased expression of MARCKS mRNA (PMID 19840844)
- [Methylnitronitrosoguanidine co-treated with the compound] results in increased expression of MGST3 mRNA (PMID 19840844)
- [Methylnitronitrosoguanidine co-treated with the compound] results in increased expression of MMP2 mRNA (PMID 19840844)
- [Methylnitronitrosoguanidine co-treated with the compound] results in decreased expression of MPP1 mRNA (PMID 19840844)
- [Methylnitronitrosoguanidine co-treated with the compound] results in increased expression of MT1 mRNA (PMID 19840844)
- [Methylnitronitrosoguanidine co-treated with the compound] results in increased expression of PCBP2 mRNA (PMID 19840844)
- [Methylnitronitrosoguanidine co-treated with the compound] results in increased expression of PCNA mRNA (PMID 19840844)
- [Methylnitronitrosoguanidine co-treated with the compound] results in decreased expression of PDGFRA mRNA (PMID 19840844)
- [Methylnitronitrosoguanidine co-treated with the compound] results in increased expression of PDIA3 mRNA (PMID 19840844)
- the compound inhibits the reaction [Glucose affects the localization of PDX1 protein] (PMID 11574405)
- [Methylnitronitrosoguanidine co-treated with the compound] results in decreased expression of PODXL mRNA (PMID 19840844)
- [lipopolysaccharide, Escherichia coli O111 B4 co-treated with the compound co-treated with Fingolimod Hydrochloride co-treated with Memantine] results in increased expression of PPP2CA mRNA (PMID 33069748)
- [lipopolysaccharide, Escherichia coli O111 B4 co-treated with the compound co-treated with Fingolimod Hydrochloride co-treated with Memantine] results in increased expression of PPP2CA protein (PMID 33069748)
- [lipopolysaccharide, Escherichia coli O111 B4 co-treated with the compound co-treated with Fingolimod Hydrochloride] results in decreased expression of PPP2CA protein (PMID 33069748)
- [lipopolysaccharide, Escherichia coli O111 B4 co-treated with the compound co-treated with Fingolimod Hydrochloride] results in increased expression of PPP2CA mRNA (PMID 33069748)
- [Methylnitronitrosoguanidine co-treated with the compound] results in decreased expression of PTN mRNA (PMID 19840844)
- [Methylnitronitrosoguanidine co-treated with the compound] results in increased expression of PTTG1 mRNA (PMID 19840844)
- [Methylnitronitrosoguanidine co-treated with the compound] results in increased expression of RACGAP1 mRNA (PMID 19840844)
- [Methylnitronitrosoguanidine co-treated with the compound] results in increased expression of RAD21 mRNA (PMID 19840844)
- the compound inhibits the reaction [[Hydrogen Peroxide co-treated with Tetradecanoylphorbol Acetate] results in increased activity of RAF1 protein] (PMID 14623285)
- [lipopolysaccharide, Escherichia coli O111 B4 co-treated with the compound] results in increased expression of RELA protein (PMID 33069748)
- Quercetin inhibits the reaction [the compound results in increased phosphorylation of RELA protein] (PMID 27050422)
- [Methylnitronitrosoguanidine co-treated with the compound] results in increased expression of RPL7 mRNA (PMID 19840844)
- [Methylnitronitrosoguanidine co-treated with the compound] results in increased expression of RPS20 mRNA (PMID 19840844)
- [Methylnitronitrosoguanidine co-treated with the compound] results in decreased expression of SELENOP mRNA (PMID 19840844)
- [Methylnitronitrosoguanidine co-treated with the compound] results in increased expression of SPP1 mRNA (PMID 19840844)
- [Methylnitronitrosoguanidine co-treated with the compound] results in increased expression of SQLE mRNA (PMID 19840844)
- [lipopolysaccharide, Escherichia coli O111 B4 co-treated with the compound co-treated with Fingolimod Hydrochloride] results in increased expression of STAT1 protein modified form (PMID 33069748)
- [lipopolysaccharide, Escherichia coli O111 B4 co-treated with the compound] results in increased expression of STAT1 protein modified form (PMID 33069748)
- [Methylnitronitrosoguanidine co-treated with the compound] results in increased expression of SUMO2 mRNA (PMID 19840844)
- [Methylnitronitrosoguanidine co-treated with the compound] results in increased expression of SYN1 mRNA (PMID 19840844)
- [Methylnitronitrosoguanidine co-treated with the compound] results in decreased expression of THBS1 mRNA (PMID 19840844)
- [Methylnitronitrosoguanidine co-treated with the compound] results in decreased expression of THBS2 mRNA (PMID 19840844)
- [Methylnitronitrosoguanidine co-treated with the compound] results in decreased expression of TIMP2 mRNA (PMID 19840844)
- [Methylnitronitrosoguanidine co-treated with the compound] results in increased expression of TMSB4X mRNA (PMID 19840844)
- caffeic acid phenethyl ester inhibits the reaction [the compound results in increased expression of TNF protein] (PMID 10757128)
- Calcitriol inhibits the reaction [the compound results in increased expression of TNF protein] (PMID 10757128)
- epigallocatechin gallate inhibits the reaction [the compound results in increased expression of TNF protein] (PMID 10757128)
- [lipopolysaccharide, Escherichia coli O111 B4 co-treated with the compound co-treated with Fingolimod Hydrochloride] results in increased expression of and results in increased secretion of TNF protein (PMID 33069748)
- [lipopolysaccharide, Escherichia coli O111 B4 co-treated with the compound] results in increased expression of and results in increased secretion of TNF protein (PMID 33069748)
- Quercetin inhibits the reaction [the compound results in increased expression of TNF protein] (PMID 10757128)
- Sulindac inhibits the reaction [the compound results in increased expression of TNF protein] (PMID 10757128)
- Tamoxifen inhibits the reaction [the compound results in increased expression of TNF protein] (PMID 10757128)
- [Methylnitronitrosoguanidine co-treated with the compound] results in increased expression of TOP2A mRNA (PMID 19840844)
- TRP53 protein affects the susceptibility to the compound (PMID 20477944)
- [Methylnitronitrosoguanidine co-treated with the compound] results in decreased expression of TTC3 mRNA (PMID 19840844)
- [Methylnitronitrosoguanidine co-treated with the compound] results in increased expression of TXN1 mRNA (PMID 19840844)
- [Methylnitronitrosoguanidine co-treated with the compound] results in decreased expression of UBC mRNA (PMID 19840844)
- [Methylnitronitrosoguanidine co-treated with the compound] results in increased expression of UCP2 mRNA (PMID 19840844)

Effects on cell and tissue processes:
- the compound results in increased cell death, in Hippocampus, Cell Line (PMID 27050422)
- Quercetin inhibits the reaction [the compound results in increased cell death], in Hippocampus, Cell Line (PMID 27050422)
- the compound results in decreased glutathione biosynthetic process, in Hippocampus, Cell Line (PMID 27050422)
- Quercetin inhibits the reaction [the compound results in decreased glutathione biosynthetic process], in Hippocampus, Cell Line (PMID 27050422)
- the compound results in increased lipid catabolic process, in Hippocampus, Cell Line (PMID 27050422)
- Quercetin inhibits the reaction [the compound results in increased lipid catabolic process], in Hippocampus, Cell Line (PMID 27050422)
- [lipopolysaccharide, Escherichia coli O111 B4 co-treated with the compound co-treated with Fingolimod Hydrochloride] results in increased microglia development, in Microglia, Cell Line, Transformed (PMID 33069748)
- [[lipopolysaccharide, Escherichia coli O111 B4 co-treated with the compound co-treated with Fingolimod Hydrochloride] results in increased microglia development] which results in increased positive regulation of inflammatory response, in Microglia, Cell Line, Transformed (PMID 33069748)
- [[[lipopolysaccharide, Escherichia coli O111 B4 co-treated with the compound co-treated with Fingolimod Hydrochloride] results in increased microglia development] which results in increased positive regulation of inflammatory response] which results in decreased expression of MRC1 protein, in Microglia, Cell Line, Transformed (PMID 33069748)
- [[[lipopolysaccharide, Escherichia coli O111 B4 co-treated with the compound co-treated with Fingolimod Hydrochloride] results in increased microglia development] which results in increased positive regulation of inflammatory response] which results in increased expression of CD86 protein, in Microglia, Cell Line, Transformed (PMID 33069748)
- [lipopolysaccharide, Escherichia coli O111 B4 co-treated with the compound] results in increased microglia development, in Microglia, Cell Line, Transformed (PMID 33069748)
- [[lipopolysaccharide, Escherichia coli O111 B4 co-treated with the compound] results in increased microglia development] which results in increased positive regulation of inflammatory response, in Microglia, Cell Line, Transformed (PMID 33069748)
- [[[lipopolysaccharide, Escherichia coli O111 B4 co-treated with the compound] results in increased microglia development] which results in increased positive regulation of inflammatory response] which results in decreased expression of MRC1 protein, in Microglia, Cell Line, Transformed (PMID 33069748)
- [[[lipopolysaccharide, Escherichia coli O111 B4 co-treated with the compound] results in increased microglia development] which results in increased positive regulation of inflammatory response] which results in increased expression of CD86 protein, in Microglia, Cell Line, Transformed (PMID 33069748)
- [lipopolysaccharide, Escherichia coli O111 B4 co-treated with the compound co-treated with Fingolimod Hydrochloride co-treated with Memantine] results in increased negative regulation of cell population proliferation, in Microglia, Cell Line, Transformed (PMID 33069748)
- [lipopolysaccharide, Escherichia coli O111 B4 co-treated with the compound co-treated with Fingolimod Hydrochloride] results in increased negative regulation of cell population proliferation, in Microglia, Cell Line, Transformed (PMID 33069748)
- [lipopolysaccharide, Escherichia coli O111 B4 co-treated with the compound] results in increased negative regulation of cell population proliferation, in Microglia, Cell Line, Transformed (PMID 33069748)
- the compound results in increased negative regulation of cell population proliferation, in Microglia, Cell Line, Transformed (PMID 33069748)
- [lipopolysaccharide, Escherichia coli O111 B4 co-treated with the compound co-treated with Fingolimod Hydrochloride] results in increased negative regulation of protein serine/threonine phosphatase activity, in Microglia, Cell Line, Transformed (PMID 33069748)
- the compound results in increased negative regulation of protein serine/threonine phosphatase activity, in Microglia, Cell Line, Transformed (PMID 33069748)
- [lipopolysaccharide, Escherichia coli O111 B4 co-treated with the compound co-treated with Fingolimod Hydrochloride] results in decreased nucleus organization, in Microglia, Cell Line, Transformed (PMID 33069748)
- Memantine inhibits the reaction [[lipopolysaccharide, Escherichia coli O111 B4 co-treated with the compound co-treated with Fingolimod Hydrochloride] results in decreased nucleus organization], in Microglia, Cell Line, Transformed (PMID 33069748)
- BBC3 protein affects the reaction [the compound affects positive regulation of apoptotic process], in Brain, Neurons, Cells, Cultured (PMID 20477944)
- [lipopolysaccharide, Escherichia coli O111 B4 co-treated with the compound co-treated with Fingolimod Hydrochloride] results in increased positive regulation of apoptotic process, in Microglia, Cell Line, Transformed (PMID 33069748)
- the compound affects positive regulation of apoptotic process, in Brain, Neurons, Cells, Cultured (PMID 20477944)
- TRP53 protein affects the reaction [the compound affects positive regulation of apoptotic process], in Brain, Neurons, Cells, Cultured (PMID 20477944)
- [lipopolysaccharide, Escherichia coli O111 B4 co-treated with the compound co-treated with Fingolimod Hydrochloride co-treated with Memantine] results in increased positive regulation of protein serine/threonine phosphatase activity, in Microglia, Cell Line, Transformed (PMID 33069748)
- the compound results in increased reactive oxygen species biosynthetic process, in Hippocampus, Cell Line (PMID 27050422)
- Quercetin inhibits the reaction [the compound results in increased reactive oxygen species biosynthetic process], in Hippocampus, Cell Line (PMID 27050422)
- the compound affects regulation of mitochondrial membrane potential, in Hippocampus, Cell Line (PMID 27050422)
- Quercetin inhibits the reaction [the compound affects regulation of mitochondrial membrane potential], in Hippocampus, Cell Line (PMID 27050422)
- the compound inhibits the reaction [sodium arsenite promotes the reaction [mustard oil affects regulation of vascular permeability]], in Microvessels (PMID 24448713)
- the compound results in decreased superoxide dismutase activity, in Hippocampus, Cell Line (PMID 27050422)
- Quercetin inhibits the reaction [the compound results in decreased superoxide dismutase activity], in Hippocampus, Cell Line (PMID 27050422)

Compound: Okadaic Acid (MeSH D019319)
